Mir1186 (MGI:MGI:3783360)
GO-CAM causal activity model. Organism: Mus musculus.

Annotated activities:
- MGI:3783360 acts causally upstream of or within positive regulation of cell cycle [PMID 22053081]
- MGI:3783360 acts causally upstream of or within regulation of miRNA metabolic process [PMID 22053081]
- MGI:3783360 acts causally upstream of or within positive regulation of gene expression (input Ccnb1) [PMID 22053081]
- MGI:3783360 acts causally upstream of or within positive regulation of fibroblast proliferation [PMID 22053081]
- MGI:3783360 acts causally upstream of or within positive regulation of gene expression [PMID 22053081]